Organism: Homo sapiens
Source: CellChatDB v2

Ligand -> receptor pairs (+ joins subunits):
- PTPRM -> PTPRM (cell-cell contact; KEGG: hsa04514)

Ligand-side genes: PTPRM (Receptor-type tyrosine-protein phosphatase mu)
Receptor genes: PTPRM (Receptor-type tyrosine-protein phosphatase mu)

Signalling family: PTPRM signalling